Schematic pathway diagram summarizing the finding of the study
miR-431 regulates granulosa cell function through the IRS2/PI3K/AKT signaling pathway. Lei YANG, et al. J Reprod Dev. 2020 Jun;66(3):231-239. PMC7297634, F8

Text mining of the figure suggests these Homo sapiens genes: BRD2, CGA, FSHB, MIR431, IRS2, AKT1, AKT2, AKT3, PIK3CA, PIK3CB, PIK3CD, PIK3CG, PIK3R3, PIK3R4, PIK3R5, PIK3R6, PIK3R1, PIK3R2
